SNHG33 (Homo sapiens): relations recorded in Comparative Toxicogenomics Database

SNHG33 is affected by N,N-diethyl-m-toluamide [PMID 28991164]; aflatoxin B1 [PMID 27153756]; dicrotophos [PMID 28302478]; fipronil [PMID 28991164]; formaldehyde [PMID 27664576]; valproic acid [PMID 25979313, 26272509, 28001369].